MNXR155230: MNXR6103

Reaction: Cholest-4-en-3-one + H2O2 = cholesterol + O2
Not balanced or not checked.
Compounds:
- Cholest-4-en-3-one (MNXM1092700; biggM:chol4en3one)
- H2O2 (MNXM732620; chebi:16240), H2O2, charge 0, SMILES [H]OO[H]
- cholesterol (MNXM726122; chebi:16113), C27H46O, charge 0, SMILES CC(C)CCC[C@@H](C)[C@H]1CC[C@H]2[C@@H]3CC=C4C[C@@H](O)CC[C@]4(C)[C@H]3CC[C@]12C
- O2 (MNXM735438; chebi:15379), O2, charge 0, SMILES O=O

The same reaction in each source database:
- BiGG CHOD (MNXR6103): Hydrogen peroxide + Cholest-4-en-3-one = O2 O2 + Chsterol c
